MNXR189980: ganglioside galactosyltransferase

Reaction: UDP + a ganglioside GM1 (d18:1(4E)) = a ganglioside GM2 (d18:1(4E)) + UDP-alpha-D-galactose
Not balanced or not checked.
Compounds:
- UDP (MNXM1102128; chebi:58223), C9H11N2O12P2, charge -3, SMILES O=C1C=CN([C@@H]2O[C@H](COP(=O)([O-])OP(=O)([O-])[O-])[C@@H](O)[C@H]2O)C(=O)N1
- a ganglioside GM1 (d18:1(4E)) (MNXM1105922; chebi:77709), C56H95N3O31*, charge -1, SMILES [*]C(=O)N[C@@H](CO[C@@H]1O[C@H](CO)[C@@H](O[C@@H]2O[C@H](CO)[C@H](O[C@@H]3O[C@H](CO)[C@H](O)[C@H](O[C@@H]4O[C@H](CO)[C@H](O)[C@H](O)[C@H]4O)[C@H]3NC(C)=O)[C@H](O[C@]3(C(=O)[O-])C[C@H](O)[C@@H](NC(C)=O)[C@H]([C@H](O)[C@H](O)CO)O3)[C@H]2O)[C@H](O)[C@H]1O)[C@H](O)/C=C/CCCCCCCCCCCCC
- a ganglioside GM2 (d18:1(4E)) (MNXM1103864; chebi:71502), C50H85N3O26*, charge -1, SMILES [*]C(=O)N[C@@H](CO[C@@H]1O[C@H](CO)[C@@H](O[C@@H]2O[C@H](CO)[C@H](O[C@@H]3O[C@H](CO)[C@H](O)[C@H](O)[C@H]3NC(C)=O)[C@H](O[C@]3(C(=O)[O-])C[C@H](O)[C@@H](NC(C)=O)[C@H]([C@H](O)[C@H](O)CO)O3)[C@H]2O)[C@H](O)[C@H]1O)[C@H](O)/C=C/CCCCCCCCCCCCC
- UDP-alpha-D-galactose (MNXM1104754; chebi:66914), C15H22N2O17P2, charge -2, SMILES O=C1C=CN([C@@H]2O[C@H](COP(=O)([O-])OP(=O)([O-])O[C@H]3O[C@H](CO)[C@H](O)[C@H](O)[C@H]3O)[C@@H](O)[C@H]2O)C(=O)N1
EC numbers: 2.4.1.62 (ganglioside galactosyltransferase)

The same reaction in each source database:
- Rhea 16773: a ganglioside GM2 (d18:1(4E)) + UDP-alpha-D-galactose = a ganglioside GM1 (d18:1(4E)) + UDP + H(+)
